TUBA1A: innate immunity interactions
Curated in InnateDB. Organism: Homo sapiens.

ADRB2 physically associates with TUBA1A (physical association). coimmunoprecipitation, epithelial cell, embryonic kidney cell line, PMID 23798571